High-throughput cluster 126
Organism: Saccharomyces cerevisiae S288C
Source: YHTP2008, clusters from affinity purification and mass spectrometry

Subunits:
1. BFR2
2. ENP2
3. ESF1
4. ESF2
5. HCA4
6. RRP3

Related known complex: small nucleolar ribonucleoprotein complex; rRNA splicing